Pathway: agmatine biosynthesis
Organism: Glycine max (Soybean) (Glycine hispida)

Class: Amine and polyamine biosynthesis

Sub-pathway: agmatine from L-arginine
Step 1 of 1: Arginine decarboxylase, UniProt Q39827, EC 4.1.1.19
  L-arginine + H(+) = agmatine + CO2 [RHEA:17641]
  Cofactors: pyridoxal 5'-phosphate, Mg(2+)
